Gene cluster studied by experiment.
Organism: Bacillus subtilis
Genome: NC_000964.3, 761662-776790
Loci: BSU06970-BSU07080
Evidence: microarray
PMID: 17449691

Genes in order:

BSU_06970 (yesO), 1-1284 (+): signal transduction protein, SBP_bac_1
BSU_06980 (rhgP), 1281-2210 (+): transporter, TC 3.A.1.1.11
BSU_06990 (rhgQ), 2214-3104 (+): transporter, TC 3.A.1.1.11
BSU_07000 (rhgH), 3120-4154 (+): CAZyme, GH105
BSU_07010 (rhgR), 4177-6462 (+): transcription factor, HTH_AraC,HTH_AraC,DBD-SUPERFAMILY + 0036286,DBD-SUPERFAMILY + 0035607
BSU_07020 (rhgT), 6476-7174 (+): CAZyme, CE12
BSU_07030 (yesU), 7167-7829 (+): putative enzyme
BSU_07040 (yesV), 7826-8452 (+): transporter, TC 9.B.28.1.5
BSU_07050 (rhgW), 8573-10435 (+): CAZyme, PL11
BSU_07060 (rhgX), 10481-12319 (+): CAZyme, PL11
BSU_07070 (yesY), 12477-13130 (+): CAZyme, CE12
BSU_07080 (rhgZ), 13138-15129 (+): CAZyme, GH42

Name of this entry: pectin degradation locus of Bacillus subtilis (PUL0249).